Relations of Homo sapiens EPN2-IT1 in Comparative Toxicogenomics Database, through Pathway Commons

EPN2-IT1 is affected by Lactic Acid [PMID 30851411].